2 reactions in ModelSEED biochemistry, ordered through shared intermediates.

1. rxn01605 | cis-Aconitate carboxy-lyase | H+ + cis-Aconitate => CO2 + Itaconate | EC 4.1.1.6
2. rxn12788 | cis-aconitate transport, external | cis-Aconitate [inside] <=> cis-Aconitate [outside]

The MetaCyc pathway above is itaconate biosynthesis I.
Classes: Itaconate Biosynthesis; Carbohydrate Biosynthesis